# Tbx21 (T-box 21)

Organism: Mus musculus
Source: PhosphoSitePlus regulatory sites

Modified sites with a known effect (9):
- S52 phosphorylation: TDRRAGSsLGTPYSG | process: transcription, induced | note: induce IFN-gamma expression | PMID 28424242
- Y76 phosphorylation: RFLGSFAyPPRAQVA | process: transcription, induced | note: induce IFN-gamma expression | PMID 28424242
- S224 phosphorylation: RLYVHPDsPNTGAHW | domain T-box | process: transcription, induced | note: induce IFN-gamma expression | PMID 28424242
- T302 phosphorylation: ETQFIAVtAYQNAEI | domain T-box | process: transcription, inhibited | note: suppresses NFAT1 expression, critical for inhibition of NFAT1-mediated IL-2 and Th2 cytokine production | PMID 23616576
- K313 ubiquitylation: NAEITQLkIDNNPFA | domain T-box | function: protein stabilization; molecular association, regulation; phosphorylation | protein binding: NFAT1 (induced) | note: crucial for T302 phosphorylation | PMID 23616576
- S498 phosphorylation: DTKRRRIsPYPSSGD | process: cell growth, inhibited; transcription, induced | note: IFN? transcription, attenuates colon cancer metastasis in RSK2 KO mice | PMID 29133416
- S502 phosphorylation: RRISPYPsSGDSSSP | process: cell growth, inhibited; transcription, induced | note: IFN? transcription, attenuates colon cancer metastasis in RSK2 KO mice | PMID 29133416
- S508 phosphorylation: PSSGDSSsPAGAPSP | function: molecular association, regulation | protein binding: NFkB-p65 (induced) | note: DNA binding activity of NFkB-p65 is reduced in the presence of T-bet | PMID 16275766
- Y525 phosphorylation: KETEGQFyNYFPN__ | function: molecular association, regulation | process: transcription, altered | protein binding: GATA3 (induced) | PMID 15662016

Protein type: DNA-binding; Transcription factor
UniProt: Q9JKD8
